Relations of Homo sapiens ZDHHC7 in Comparative Toxicogenomics Database, through Pathway Commons

ZDHHC7 is affected by 17beta-estradiol [PMID 19167446, 31614463]; Arsenic [PMID 25304211]; Enterolactone [PMID 19167446]; Resveratrol [PMID 19167446, 23557933]; aflatoxin B1 [PMID 30157460]; all-trans-retinoic acid [PMID 33167477]; aristolochic acid A [PMID 33212167]; benzo[a]pyrene [PMID 27901495]; benzo[a]pyrene diol epoxide I [PMID 19150397]; bisphenol A [PMID 31601247]; caffeine [PMID 35688186]; coumestrol [PMID 19167446]; hydralazine [PMID 17183730]; ozone [PMID 35430440]; temozolomide [PMID 31758290]; urethane [PMID 28818685]; valproic acid [PMID 17183730, 19101580, 29154799].